# NCOR2 (nuclear receptor corepressor 2)

Organism: Homo sapiens
Source: CollecTRI2
Regulator class: DNA-binding transcription factor
Content: signed links from curated resources and from text mining of abstracts (ExTRI2); counts in brackets are statements of an increase or a decrease

Activated targets (24):
- HDAC4 (histone deacetylase 4): ExTRI2; PMID 11509652
- RELA (RELA proto-oncogene, NF-kB subunit): ExTRI2; PMID 20371119
- TGFB1 (transforming growth factor beta 1): ExTRI2; PMID 24191050
- LGALS4 (galectin 4): ExTRI2; PMID 11115777
- ABCA1 (ATP binding cassette subfamily A member 1): ExTRI2, GEREDB (2 up, 0 down); PMID 12897148
- NFKBIA (NFKB inhibitor alpha): ExTRI2; PMID 36238311, 15811852
- SREBF1 (sterol regulatory element binding transcription factor 1): ExTRI2; PMID 12897148
- CXCL8 (C-X-C motif chemokine ligand 8): ExTRI2 (2 up, 1 down); PMID 22292036, 15494311
- CTNNB1 (catenin beta 1): ExTRI2; PMID 26778753
- CCND1 (cyclin D1): ExTRI2, NTNU Curated (3 up, 2 down); PMID 18632669, 20392877, 17591692, 25363551
- PGR (progesterone receptor): ExTRI2 (3 up, 3 down); PMID 9488452, 17591692, 20392877, 12771131
- MECP2 (methyl-CpG binding protein 2): ExTRI2; PMID 30463906
- BIRC3 (baculoviral IAP repeat containing 3): ExTRI2; PMID 15494311
- MYCN (MYCN proto-oncogene, bHLH transcription factor): ExTRI2, TRRUST; PMID 21212796
- CHEK2 (checkpoint kinase 2): ExTRI2; PMID 23690919
- IL10 (interleukin 10): ExTRI2; PMID 36238311
- PHLPP1 (PH domain and leucine rich repeat protein phosphatase 1): ExTRI2; PMID 27248326
- HDAC3 (histone deacetylase 3): ExTRI2 (3 up, 1 down); PMID 11509652, 15805470, 25915022, 21030595
- SOCS3 (suppressor of cytokine signaling 3): ExTRI2; PMID 36238311
- GADD45A (growth arrest and DNA damage inducible alpha): ExTRI2; PMID 15300237
- VDR (vitamin D receptor): ExTRI2; PMID 16886664
- TFF1 (trefoil factor 1): ExTRI2; PMID 19858209, 17591692
- TRH (thyrotropin releasing hormone): ExTRI2 (2 up, 1 down); PMID 11713232, 9827656
- BCL2 (BCL2 apoptosis regulator): ExTRI2; PMID 17591692, 32829375

Repressed targets (94):
- ABCB1 (ATP binding cassette subfamily B member 1): ExTRI2 (2 up, 1 down); PMID 23562850, 31993509
- ADIPOQ (adiponectin, C1Q and collagen domain containing): ExTRI2; PMID 22342903, 21109196
- ADRB2 (adrenoceptor beta 2): ExTRI2; PMID 18052923
- AHR (aryl hydrocarbon receptor): ExTRI2; PMID 15325265
- ANGPT1 (angiopoietin 1): ExTRI2; PMID 25413303
- AR (androgen receptor): ExTRI2, TRRUST (4 up, 11 down); PMID 21720703, 16373395, 12441355, 28396297, 27239967, 19223455, 21664238, 23514806 and 5 more
- ARNT (aryl hydrocarbon receptor nuclear translocator): ExTRI2; PMID 27773593
- ATR (ATR checkpoint kinase): ExTRI2; PMID 18487509
- AXL (AXL receptor tyrosine kinase): ExTRI2; PMID 29764865
- B2M (beta-2-microglobulin): ExTRI2; PMID 16373395
- BAX (BCL2 associated X, apoptosis regulator): ExTRI2; PMID 26084932
- BCL3 (BCL3 transcription coactivator): ExTRI2; PMID 18052923
- BCL6 (BCL6 transcription repressor): ExTRI2 (0 up, 2 down); PMID 28929458, 9380707
- BGLAP (bone gamma-carboxyglutamate protein): ExTRI2; PMID 19098224
- BRD4 (bromodomain containing 4): ExTRI2; PMID 30057199
- CASP3 (caspase 3): ExTRI2 (1 up, 1 down); PMID 29470550
- CCL2 (C-C motif chemokine ligand 2): ExTRI2 (0 up, 2 down); PMID 23221346, 33503407
- CCNB1 (cyclin B1): ExTRI2; PMID 22508987
- CD180 (CD180 molecule): ExTRI2; PMID 34864816
- CD274 (CD274 molecule): ExTRI2; PMID 30824609
- CDKN1A (cyclin dependent kinase inhibitor 1A): ExTRI2, NTNU Curated (2 up, 5 down); PMID 24821727, 24821728, 24449765, 18632985, 22870140
- COL11A2 (collagen type XI alpha 2 chain): ExTRI2; PMID 29470550
- CRH (corticotropin releasing hormone): ExTRI2, NTNU Curated (0 up, 2 down); PMID 18006628
- CXCR4 (C-X-C motif chemokine receptor 4): ExTRI2; PMID 27556298
- CYP1A1 (cytochrome P450 family 1 subfamily A member 1): ExTRI2 (0 up, 2 down); PMID 15325265, 12139968
- CYP24A1 (cytochrome P450 family 24 subfamily A member 1): ExTRI2 (0 up, 3 down); PMID 19098224, 18981260, 21917910
- CYP3A4 (cytochrome P450 family 3 subfamily A member 4): ExTRI2, NTNU Curated (0 up, 2 down); PMID 12072427, 16219912, 23562850
- DKK4 (dickkopf Wnt signaling pathway inhibitor 4): ExTRI2; PMID 18408752
- ELK1 (ETS transcription factor ELK1): ExTRI2; PMID 29764865
- ESR1 (estrogen receptor 1): ExTRI2, NTNU Curated (6 up, 5 down); PMID 23015261, 17591692, 35217640, 35054486, 23117886, 20392877
- ESRRB (estrogen related receptor beta): ExTRI2; PMID 14515206
- EZH2 (enhancer of zeste 2 polycomb repressive complex 2 subunit): ExTRI2; PMID 27773593
- FASN (fatty acid synthase): ExTRI2; PMID 18052923
- FGF8 (fibroblast growth factor 8): ExTRI2 (0 up, 2 down); PMID 27506116
- FOLR1 (folate receptor alpha): GEREDB; PMID 17599049
- FOSL1 (FOS like 1, AP-1 transcription factor subunit): ExTRI2; PMID 17599049
- GPER1 (G protein-coupled estrogen receptor 1): ExTRI2; PMID 37131060
- GSTA2 (glutathione S-transferase alpha 2): GEREDB; PMID 15870285
- HIF1A (hypoxia inducible factor 1 subunit alpha): ExTRI2 (0 up, 2 down); PMID 35664064, 21343542
- HLA-G (major histocompatibility complex, class I, G): ExTRI2; PMID 16373395
- HMGCS2 (3-hydroxy-3-methylglutaryl-CoA synthase 2): GOA; PMID 19955185
- HNF4A (hepatocyte nuclear factor 4 alpha): ExTRI2; PMID 12205093
- IGF1 (insulin like growth factor 1): ExTRI2, TRRUST; PMID 18193094
- IGHD (immunoglobulin heavy constant delta): ExTRI2; PMID 9755173
- IL23A (interleukin 23 subunit alpha): ExTRI2; PMID 36238311
- IL6 (interleukin 6): ExTRI2 (0 up, 3 down); PMID 36238311, 23221346, 33806019
- IL6R (interleukin 6 receptor): ExTRI2; PMID 33806019
- IRF7 (interferon regulatory factor 7): ExTRI2; PMID 27630164
- JAG2 (jagged canonical Notch ligand 2): ExTRI2; PMID 19417136
- JARID2 (jumonji and AT-rich interaction domain containing 2): GEREDB; PMID 17928865
- JUN (Jun proto-oncogene, AP-1 transcription factor subunit): ExTRI2; PMID 11948401
- KDM6B (lysine demethylase 6B): ExTRI2; PMID 17928865
- KDR (kinase insert domain receptor): ExTRI2 (0 up, 2 down); PMID 18006642
- KLK3 (kallikrein related peptidase 3): ExTRI2 (0 up, 2 down); PMID 16648561, 16373395, 12124798
- LPL (lipoprotein lipase): ExTRI2, GEREDB (0 up, 2 down); PMID 10098492
- MAP3K11 (mitogen-activated protein kinase kinase kinase 11): ExTRI2; PMID 28388540
- MCUB (mitochondrial calcium uniporter dominant negative subunit beta): ExTRI2 (1 up, 1 down); PMID 33303689
- MEF2C (myocyte enhancer factor 2C): ExTRI2 (0 up, 3 down); PMID 11304536
- MMP1 (matrix metallopeptidase 1): ExTRI2, GEREDB (0 up, 6 down); PMID 9266828
- MMP9 (matrix metallopeptidase 9): ExTRI2, NTNU Curated; PMID 22207709
- MT2A (metallothionein 2A): ExTRI2; PMID 19595997
- MYBL2 (MYB proto-oncogene like 2): ExTRI2; PMID 11997503
- MYC (MYC proto-oncogene, bHLH transcription factor): ExTRI2 (1 up, 3 down); PMID 25363551, 34864816
- NDRG1 (N-myc downstream regulated 1): ExTRI2; PMID 34935137
- NFE2L2 (NFE2 like bZIP transcription factor 2): ExTRI2; PMID 32110852
- NKX3-1 (NK3 homeobox 1): ExTRI2; PMID 16373395
- NR1I2 (nuclear receptor subfamily 1 group I member 2): ExTRI2, TRRUST; PMID 16219912, 16144941
- NR2F1 (nuclear receptor subfamily 2 group F member 1): GEREDB; PMID 9888593, 9851803
- NR4A1 (nuclear receptor subfamily 4 group A member 1): ExTRI2 (1 up, 1 down); PMID 36238311, 11559707
- NR4A2 (nuclear receptor subfamily 4 group A member 2): ExTRI2; PMID 19144721
- NR5A2 (nuclear receptor subfamily 5 group A member 2): ExTRI2; PMID 14515206
- PCK1 (phosphoenolpyruvate carboxykinase 1): ExTRI2, NTNU Curated (0 up, 3 down); PMID 17456789, 20137375
- PCK2 (phosphoenolpyruvate carboxykinase 2, mitochondrial): ExTRI2, TRRUST (0 up, 2 down); PMID 17456789, 20137375
- POMC (proopiomelanocortin): ExTRI2; PMID 20555024
- PPARD (peroxisome proliferator activated receptor delta): NTNU Curated; PMID 15001550
- PPARG (peroxisome proliferator activated receptor gamma): ExTRI2, SIGNOR, NTNU Curated (0 up, 11 down); PMID 22395773, 21846906, 15691842, 19307559, 16989944, 17668471, 15175761, 15367687 and 2 more
- PPM1D (protein phosphatase, Mg2+/Mn2+ dependent 1D): ExTRI2, NTNU Curated (0 up, 3 down); PMID 23690919, 26084932
- RARA (retinoic acid receptor alpha): ExTRI2 (1 up, 3 down); PMID 9544986, 16480812, 30254164
- RARB (retinoic acid receptor beta): ExTRI2, NTNU Curated; PMID 16613989, 18767146
- RBPJ (recombination signal binding protein for immunoglobulin kappa J region): ExTRI2 (0 up, 2 down); PMID 30157580, 9694793, 15773917, 10644367
- RELB (RELB proto-oncogene, NF-kB subunit): ExTRI2; PMID 17367745
- RRBP1 (ribosome binding protein 1): ExTRI2; PMID 11404076
- SPNS1 (SPNS lysolipid transporter 1, lysophospholipid): ExTRI2; PMID 20374706
- STAT3 (signal transducer and activator of transcription 3): ExTRI2 (0 up, 3 down); PMID 19571399, 15655377
- STAT5A (signal transducer and activator of transcription 5A): ExTRI2; PMID 11726519
- TBL1XR1 (TBL1X/Y related 1): ExTRI2; PMID 28475176
- TCF4 (transcription factor 4): ExTRI2; PMID 18632669
- THRSP (thyroid hormone responsive): ExTRI2; PMID 18052923
- TP53 (tumor protein p53): ExTRI2 (1 up, 2 down); PMID 24449765, 18487509
- TSC22D1 (TSC22 domain family member 1): ExTRI2; PMID 16373395
- USP17L2 (ubiquitin specific peptidase 17 like family member 2): ExTRI2 (0 up, 2 down); PMID 30057199
- VEGFA (vascular endothelial growth factor A): ExTRI2 (1 up, 3 down); PMID 21343542, 32550907
- XBP1 (X-box binding protein 1): ExTRI2; PMID 15802375
- XRCC6 (X-ray repair cross complementing 6): ExTRI2; PMID 16982777

Targets with no sign in the literature, given a negative sign by the database's default rules (27):
- APAF1 (apoptotic peptidase activating factor 1): ExTRI2; PMID 32829375
- BID (BH3 interacting domain death agonist): ExTRI2; PMID 32829375
- CD83 (CD83 molecule): ExTRI2; PMID 31586401
- CDKN2B (cyclin dependent kinase inhibitor 2B): ExTRI2; PMID 17316622
- CRABP1 (cellular retinoic acid binding protein 1): ExTRI2; PMID 18767146
- CRABP2 (cellular retinoic acid binding protein 2): ExTRI2; PMID 18767146
- CRTAP (cartilage associated protein): ExTRI2; PMID 32829375
- CYP26A1 (cytochrome P450 family 26 subfamily A member 1): ExTRI2; PMID 21381756
- DEAF1 (DEAF1 transcription factor): ExTRI2; PMID 23372760
- FOS (Fos proto-oncogene, AP-1 transcription factor subunit): ExTRI2; PMID 23225884
- GLUL (glutamate-ammonia ligase): ExTRI2; PMID 17256722
- IL12B (interleukin 12B): ExTRI2; PMID 21310195
- KLK2 (kallikrein related peptidase 2): ExTRI2; PMID 12124798
- LEP (leptin): ExTRI2, GEREDB; PMID 20371609
- LRG1 (leucine rich alpha-2-glycoprotein 1): ExTRI2; PMID 31830829
- MTHFR (methylenetetrahydrofolate reductase): ExTRI2; PMID 32829375
- NOS2 (nitric oxide synthase 2): ExTRI2; PMID 18041089, 18840677
- NPEPPS (aminopeptidase puromycin sensitive): ExTRI2; PMID 20568894, 21178266, 20812024
- NR3C1 (nuclear receptor subfamily 3 group C member 1): ExTRI2; PMID 17986226
- PLAG1 (PLAG1 zinc finger): ExTRI2; PMID 22695118
- PROS1 (protein S): ExTRI2; PMID 20200160
- RORC (RAR related orphan receptor C): NTNU Curated; PMID 19737866
- RXRA (retinoid X receptor alpha): ExTRI2; PMID 11972046
- SLC2A1 (solute carrier family 2 member 1): NTNU Curated; PMID 20396999
- THPO (thrombopoietin): ExTRI2; PMID 24191050
- TNFRSF10B (TNF receptor superfamily member 10b): ExTRI2; PMID 10336890
- UGT2B17 (UDP glucuronosyltransferase family 2 member B17): IntAct; PMID 26175416
